MNXR159853: O-antigen group O:17 polymerase yielding a long O antigen chain length (25 repeat units)

Reaction: Periplasmic O antigen group O:17 polysaccharide with a long chain length (25 repeat units) + 24 undecaprenyl diphosphate = 25 Periplasmic O antigen group O:3 10 repeat unit on undecaprenyl diphosphate carrier
Not balanced or not checked.
Compounds:
- Periplasmic O antigen group O:17 polysaccharide with a long chain length (25 repeat units) (MNXM1092298; biggM:OA17__L)
- undecaprenyl diphosphate (MNXM1364680; chebi:53042), C55H92O7P2, charge 0, SMILES CC(C)=CCCC(C)=CCCC(C)=CCCC(C)=CCCC(C)=CCCC(C)=CCCC(C)=CCCC(C)=CCCC(C)=CCCC(C)=CCCC(C)=CCOP(=O)(O)OP(=O)(O)O
- Periplasmic O antigen group O:3 10 repeat unit on undecaprenyl diphosphate carrier (MNXM1094354; biggM:udcdpgal_a1_3_rmn_a1_4_manac)

The same reaction in each source database:
- BiGG OA17PL (O-antigen group O:17 polymerase yielding a long O antigen chain length (25 repeat units)): 24 Undecaprenyl diphosphate + Periplasmic O antigen group O:17 polysaccharide with a long chain length (25 repeat units) = 25 Periplasmic O antigen group O:3 10 repeat unit on undecaprenyl diphosphate carrier
